# Benzo[a]pyrene-9,10-oxide
KEGG compound C14849
Also called: Benzo[a]pyrene-9,10-epoxide

[Properties]
Formula: C20H12O
Exact mass: 268.0888
Mol weight: 268.31

[Reactions]
Benzo[a]pyrene + NADPH + Oxygen + H+ <=> Benzo[a]pyrene-9,10-oxide + NADP+ + H2O (R07079, EC 1.14.14.1, 1.14.14.-)
Benzo[a]pyrene-9,10-oxide <=> 9-Hydroxybenzo[a]pyrene (R07086)

[Pathways]
Metabolism of xenobiotics by cytochrome P450 (map00980)
Chemical carcinogenesis - DNA adducts (map05204)

[Cross-references]
CAS: 36504-66-2
PubChem: 17395847
NIKKAJI: J54.529E
